Thromboxane A2 receptor signaling (part 2 of 2)
Source: NCI Pathway Interaction Database, through Pathway Commons. Organism: Homo sapiens.
Pathway Commons derived these pairs by rule from the database's reactions. Any PMIDs belong to those reactions, and may not test the pair.

Network:
LYN changes the state of ARFGAP1 [PMID 1319997, 1708307, 2558572, 3144974, 8125934, 8316840 and 21 more]; CALM1, CALM2, CALM3 [PMID 1319997, 1708307, 2558572, 3144974, 8125934, 8316840 and 23 more]; CHN2 [PMID 1319997, 1708307, 2558572, 3144974, 8125934, 8316840 and 21 more]; EGF [PMID 11160627]; HRAS [PMID 1319997, 1371879, 1377053, 1379346, 1569084, 1708307 and 150 more]; KRAS [PMID 1319997, 1371879, 1377053, 1569084, 1708307, 1721591 and 130 more]; NFATC2 [PMID 1319997, 1708307, 2558572, 3144974, 8125934, 8316840 and 21 more]; NRAS [PMID 1319997, 1371879, 1377053, 1379346, 1569084, 1708307 and 134 more]; PRKCA [PMID 1319997, 1334462, 1708307, 2196173, 2558572, 3144974 and 38 more]; PRKCB [PMID 1319997, 1334462, 1708307, 2196173, 2558572, 3144974 and 32 more]; PRKCD [PMID 1319997, 1334462, 1708307, 2196173, 2558572, 3144974 and 47 more]; PRKCE [PMID 1319997, 1334462, 1708307, 2196173, 2558572, 3144974 and 37 more]; PRKCG [PMID 1319997, 1708307, 2558572, 3144974, 8125934, 8316840 and 23 more]; PRKCH [PMID 1319997, 1708307, 2558572, 3144974, 8125934, 8316840 and 21 more]; PRKCQ [PMID 1319997, 1334462, 1708307, 2196173, 2558572, 3144974 and 39 more]; PRRT2 [PMID 1319997, 1708307, 2558572, 3144974, 8125934, 8316840 and 22 more]; RASGRP1 [PMID 1319997, 1334462, 1708307, 2196173, 2558572, 3144974 and 33 more]; RASGRP2 [PMID 1319997, 1334462, 1708307, 2196173, 2558572, 3144974 and 33 more]; RRAS [PMID 1319997, 1708307, 2558572, 3144974, 8125934, 8316840 and 29 more]; TRPC3 [PMID 1319997, 1334462, 1708307, 2196173, 2558572, 3144974 and 31 more].
NHERF1 changes the state of ARR3 [PMID 10085139, 12626493, 14976202, 15845539]; ARRB2, TBXA2R [PMID 10085139, 12626493, 14976202, 15845539, 16956790].
Each of PLCB1, PLCB2, PLCB3 changes the state of ARFGAP1 [PMID 1319997, 1708307, 2558572, 3144974, 8125934, 8316840 and 21 more]; CALM1, CALM2, CALM3 [PMID 1319997, 1708307, 2558572, 3144974, 8125934, 8316840 and 23 more]; CHN2 [PMID 1319997, 1708307, 2558572, 3144974, 8125934, 8316840 and 21 more]; HRAS [PMID 1319997, 1379346, 1708307, 2558572, 3144974, 7637786 and 51 more]; KRAS [PMID 1319997, 1708307, 2558572, 3144974, 8125934, 8316840 and 23 more]; NFATC2 [PMID 1319997, 1708307, 2558572, 3144974, 8125934, 8316840 and 21 more]; NRAS [PMID 1319997, 1379346, 1708307, 2558572, 3144974, 8125934 and 31 more]; PRKCA [PMID 1319997, 1333955, 1374290, 1376928, 1599430, 1644792 and 68 more]; PRKCB [PMID 1319997, 1333955, 1374290, 1376928, 1599430, 1644792 and 60 more]; PRKCD [PMID 1319997, 1333955, 1374290, 1376928, 1599430, 1644792 and 69 more]; PRKCE [PMID 1319997, 1333955, 1374290, 1376928, 1599430, 1644792 and 60 more]; PRKCG [PMID 1319997, 1333955, 1374290, 1376928, 1599430, 1644792 and 51 more]; PRKCH [PMID 1319997, 1333955, 1374290, 1376928, 1599430, 1644792 and 48 more]; PRKCQ [PMID 1319997, 1333955, 1374290, 1376928, 1599430, 1644792 and 62 more]; PRRT2 [PMID 1319997, 1708307, 2558572, 3144974, 8125934, 8316840 and 22 more]; RASGRP1 [PMID 1319997, 1333955, 1374290, 1376928, 1599430, 1644792 and 63 more]; RASGRP2 [PMID 1319997, 1333955, 1374290, 1376928, 1599430, 1644792 and 57 more]; RRAS [PMID 1319997, 1708307, 2558572, 3144974, 8125934, 8316840 and 29 more]; TRPC3 [PMID 1319997, 1333955, 1374290, 1376928, 1599430, 1644792 and 58 more].
PLCG1 changes the state of ARFGAP1 [PMID 1319997, 1708307, 2558572, 3144974, 8125934, 8316840 and 23 more]; CALM1, CALM2, CALM3 [PMID 1319997, 1708307, 2558572, 3144974, 8125934, 8316840 and 25 more]; CHN2 [PMID 1319997, 1708307, 2558572, 3144974, 8125934, 8316840 and 23 more]; HRAS [PMID 1319997, 1379346, 1708307, 2558572, 3144974, 7637786 and 53 more]; KRAS [PMID 1319997, 1708307, 2558572, 3144974, 8125934, 8316840 and 25 more]; NFATC2 [PMID 1319997, 1708307, 2558572, 3144974, 8125934, 8316840 and 23 more]; NRAS [PMID 1319997, 1379346, 1708307, 2558572, 3144974, 8125934 and 33 more]; PRKCA [PMID 1319997, 1333955, 1644792, 1708307, 2550068, 2558572 and 62 more]; PRKCB [PMID 1319997, 1333955, 1644792, 1708307, 2550068, 2558572 and 54 more]; PRKCD [PMID 1319997, 1333955, 1644792, 1708307, 2550068, 2558572 and 63 more]; PRKCE [PMID 1319997, 1333955, 1644792, 1708307, 2550068, 2558572 and 54 more]; PRKCG [PMID 1319997, 1333955, 1644792, 1708307, 2550068, 2558572 and 45 more]; PRKCH [PMID 1319997, 1333955, 1644792, 1708307, 2550068, 2558572 and 42 more]; PRKCQ [PMID 1319997, 1333955, 1644792, 1708307, 2550068, 2558572 and 56 more]; PRRT2 [PMID 1319997, 1708307, 2558572, 3144974, 8125934, 8316840 and 24 more]; RASGRP1 [PMID 1319997, 1333955, 1644792, 1708307, 2550068, 2558572 and 57 more]; RASGRP2 [PMID 1319997, 1333955, 1644792, 1708307, 2550068, 2558572 and 51 more]; RRAS [PMID 1319997, 1708307, 2558572, 3144974, 8125934, 8316840 and 31 more]; TRPC3 [PMID 1319997, 1333955, 1644792, 1708307, 2550068, 2558572 and 52 more].
PLCG2 changes the state of ARFGAP1 [PMID 1319997, 1708307, 2558572, 3144974, 8125934, 8316840 and 21 more]; CALM1, CALM2, CALM3 [PMID 1319997, 1708307, 2558572, 3144974, 8125934, 8316840 and 23 more]; CHN2 [PMID 1319997, 1708307, 2558572, 3144974, 8125934, 8316840 and 21 more]; HRAS [PMID 1319997, 1379346, 1708307, 2558572, 3144974, 7637786 and 51 more]; KRAS [PMID 1319997, 1708307, 2558572, 3144974, 8125934, 8316840 and 23 more]; NFATC2 [PMID 1319997, 1708307, 2558572, 3144974, 8125934, 8316840 and 21 more]; NRAS [PMID 1319997, 1379346, 1708307, 2558572, 3144974, 8125934 and 31 more]; PRKCA [PMID 1319997, 1333955, 1334462, 1374290, 1376928, 1599430 and 71 more]; PRKCB [PMID 1319997, 1333955, 1334462, 1374290, 1376928, 1599430 and 63 more]; PRKCD [PMID 1319997, 1333955, 1334462, 1374290, 1376928, 1599430 and 72 more]; PRKCE [PMID 1319997, 1333955, 1334462, 1374290, 1376928, 1599430 and 63 more]; PRKCG [PMID 1319997, 1333955, 1374290, 1376928, 1599430, 1644792 and 51 more]; PRKCH [PMID 1319997, 1333955, 1374290, 1376928, 1599430, 1644792 and 48 more]; PRKCQ [PMID 1319997, 1333955, 1334462, 1374290, 1376928, 1599430 and 65 more]; PRRT2 [PMID 1319997, 1708307, 2558572, 3144974, 8125934, 8316840 and 22 more]; RASGRP1 [PMID 1319997, 1333955, 1334462, 1374290, 1376928, 1599430 and 66 more]; RASGRP2 [PMID 1319997, 1333955, 1334462, 1374290, 1376928, 1599430 and 60 more]; RRAS [PMID 1319997, 1708307, 2558572, 3144974, 8125934, 8316840 and 29 more]; TRPC3 [PMID 1319997, 1333955, 1334462, 1374290, 1376928, 1599430 and 61 more].
PRKACA changes the state of CTNNA1 [PMID 10376602, 10376603, 10908731, 11029009, 11029403, 11044445 and 14 more]; CTNNB1 [PMID 9065402, 10376602, 10376603, 10908731, 11029009, 11029403 and 185 more]; GNA11, GNA14, GNA15, GNAQ, GNB5, GNG2 [PMID 7961988, 10827090, 11389883]; PRKG1 [PMID 10376602, 10376603, 10908731, 11029009, 11029403, 11044445 and 14 more].
PRKCZ changes the state of AKT1 [PMID 11723139, 11748077, 13678960, 15884057, 15996891, 16236484 and 1 more].
Each of PTGDR, PTGIR changes the state of PRKACA [PMID 10827090, 11389883, 17548511].
PTK2B changes the state of SRC [PMID 11160627, 11230698, 11709084, 11726541, 15247219, 16760434 and 1 more].
RAC1 changes the state of ARR3 [PMID 10085139, 12626493, 14976202, 15845539]; ARRB2, TBXA2R [PMID 10085139, 12626493, 14976202, 15845539, 16956790]; RHOA [PMID 1374684, 1381348, 2466336, 2833705, 7543144, 7624799 and 135 more].
RHOA changes the state of AKT1 [PMID 11748077, 15884057].
SRC changes the state of EGFR [PMID 1314835, 1537335, 1688559, 2022651, 2022652, 2543678 and 261 more]; EGF [PMID 1688559, 2022652, 2543678, 8845374, 11160627, 17030621 and 4 more]; PRKCA [PMID 1334462, 1708307, 2196173, 8125934, 8316840, 8319594 and 26 more]; PRKCB [PMID 1334462, 1708307, 2196173, 8125934, 8316840, 8319594 and 20 more]; PRKCD [PMID 1334462, 1708307, 2196173, 7499357, 7935392, 8125934 and 103 more]; PRKCE [PMID 1334462, 1708307, 2196173, 7737351, 8125934, 8316840 and 25 more]; PRKCG [PMID 1708307, 8125934, 8316840, 8319594, 8903320, 9115251 and 16 more]; PRKCH [PMID 1708307, 8125934, 8316840, 8319594, 8903320, 9115251 and 14 more]; PRKCQ [PMID 1334462, 1708307, 2196173, 3919143, 8125934, 8316840 and 27 more].
SYK changes the state of ARFGAP1 [PMID 1319997, 1708307, 2558572, 3144974, 8125934, 8316840 and 21 more]; CALM1, CALM2, CALM3 [PMID 1319997, 1708307, 2558572, 3144974, 8125934, 8316840 and 23 more]; CHN2 [PMID 1319997, 1708307, 2558572, 3144974, 8125934, 8316840 and 21 more]; HRAS [PMID 1319997, 1379346, 1708307, 2558572, 3144974, 7637786 and 51 more]; KRAS [PMID 1319997, 1708307, 2558572, 3144974, 8125934, 8316840 and 27 more]; NFATC2 [PMID 1319997, 1708307, 2558572, 3144974, 8125934, 8316840 and 21 more]; NRAS [PMID 1319997, 1379346, 1708307, 2558572, 3144974, 8125934 and 31 more]; PRKCA [PMID 1319997, 1374290, 1376928, 1599430, 1705565, 1708307 and 48 more]; PRKCB [PMID 1319997, 1374290, 1376928, 1599430, 1705565, 1708307 and 39 more]; PRKCD [PMID 1319997, 1374290, 1376928, 1599430, 1705565, 1708307 and 38 more]; PRKCE [PMID 1319997, 1374290, 1376928, 1599430, 1705565, 1708307 and 38 more]; PRKCG [PMID 1319997, 1374290, 1376928, 1599430, 1705565, 1708307 and 35 more]; PRKCH [PMID 1319997, 1374290, 1376928, 1599430, 1705565, 1708307 and 32 more]; PRKCQ [PMID 1319997, 1374290, 1376928, 1599430, 1705565, 1708307 and 38 more]; PRRT2 [PMID 1319997, 1708307, 2558572, 3144974, 8125934, 8316840 and 22 more]; RASGRP1 [PMID 1319997, 1374290, 1376928, 1599430, 1705565, 1708307 and 40 more]; RASGRP2 [PMID 1319997, 1374290, 1376928, 1599430, 1705565, 1708307 and 34 more]; RRAS [PMID 1319997, 1708307, 2558572, 3144974, 8125934, 8316840 and 29 more]; TRPC3 [PMID 1319997, 1374290, 1376928, 1599430, 1705565, 1708307 and 36 more].
TBXA2R changes the state of PRKCZ [PMID 11748077].
Each of BLK, FGR, FYN, HCK, LYN, YES1 controls phosphorylation of EGFR [PMID 11160627].
GNAI2 controls phosphorylation of BLK, FGR, FYN, HCK, LCK, LYN, YES1 [PMID 11160627, 11230698, 11709084, 11726541, 17349748]; SRC [PMID 11160627, 11230698, 11709084, 11726541, 17158356, 17349748 and 1 more].
Each of GNB1, GNG2, RAC1, SYK controls phosphorylation of MAPK11, MAPK14 [PMID 7592586, 8636072, 8798750, 9169478, 9362518, 10066828 and 12 more].
Each of GRK2, GRK3 controls phosphorylation of TBXA2R [PMID 10085139, 16956790].
LCK controls phosphorylation of EGFR [PMID 11160627]; MAPK11 [PMID 7592586, 8636072, 8798750, 9169478, 9362518, 10066828 and 12 more]; MAPK14 [PMID 7592586, 8636072, 8798750, 9169478, 9362518, 10066828 and 14 more].
PRKACA controls phosphorylation of TBXA2R [PMID 7961988, 10827090, 11389883, 12147288, 12370102, 14530262 and 13 more].
PRKCA controls phosphorylation of TBXA2R [PMID 7961988, 9054415, 9560198, 9915793, 10827090, 11015313 and 18 more].
Each of PRKCB, PRKCD, PRKCE, PRKCG, PRKCH, PRKCQ controls phosphorylation of TBXA2R [PMID 7961988, 9054415, 9560198, 9915793, 11015313, 11516166 and 4 more].
PRKCZ controls phosphorylation of AKT1 [PMID 11748077, 15884057, 15996891, 16303314].
PRKG1 controls phosphorylation of TBXA2R [PMID 9560198, 9915793, 11516166, 12147288, 12370102, 14530262 and 12 more].
PTK2B controls phosphorylation of BLK, FGR, FYN, HCK, LCK, LYN, SRC, YES1 [PMID 11160627, 11230698, 11709084, 11726541, 17349748].
RHOA controls phosphorylation of AKT1 [PMID 11748077, 15884057].
SRC controls phosphorylation of EGFR [PMID 1314835, 1537335, 1688559, 2022651, 2022652, 2543678 and 259 more].
TBXA2R controls phosphorylation of SYK [PMID 11940607, 12038794, 14624447, 16859489].
DNM1 controls transport of ARR3 [PMID 10085139, 12626493, 14976202, 15845539]; ARRB2 [PMID 8702597, 9726994, 10085139, 10196223, 10347185, 10623425 and 8 more]; TBXA2R [PMID 10085139, 12626493, 14976202, 15845539, 16956790].
Each of GNA11, GNA14, GNA15, GNAQ, NHERF1, RAC1 controls transport of ARR3 [PMID 10085139, 12626493, 14976202, 15845539]; ARRB2, TBXA2R [PMID 10085139, 12626493, 14976202, 15845539, 16956790].
Each of GNB1, GNG2 controls transport of PIK3CG, PIK3R6 [PMID 12796499].
TBXA2R controls transport of PRKCZ [PMID 11748077].
Each of PRKCA, PRKCB, PRKCE, PRKCG, PRKCH, PRKCQ controls expression of ICAM1 [PMID 8894620]; SELE, VCAM1 [PMID 9649216].
PRKCD controls expression of ICAM1 [PMID 8894620, 25523949]; SELE, VCAM1 [PMID 9649216].
L-arginine is consumed under control of GAB1, HSP90AA1, HSP90AB1, NOS2, NOS3, PRKACA, PTPN11 [PMID 10376602, 10376603, 10908731, 11029009, 11029403, 11044445 and 13 more].
L-arginine is used to produce L-citrulline, nitric oxide [PMID 10376602, 10376603, 10908731, 11029009, 11029403, 11044445 and 13 more].
Each of BCL6, BCR, CD79A, CD79B, EDNRA, EDNRB, GNA11, GNA14, GNA15, GNAQ, INPP5D controls production of 1D-myo-inositol 1,4,5-trisphosphate [PMID 1319997, 2558572, 3144974, 8474027, 15143197, 16452634 and 1 more].
Each of BLNK, BTK, LYN, SYK controls production of 1D-myo-inositol 1,4,5-trisphosphate [PMID 1319997, 1708307, 2558572, 3144974, 8125934, 8316840 and 20 more].
EDN1 controls production of 1D-myo-inositol 1,4,5-trisphosphate [PMID 1319997, 2558572, 3144974, 8474027, 11911850, 15143197 and 3 more].
Each of GAB1, HSP90AB1, PRKACA, PTPN11 controls production of L-citrulline, nitric oxide [PMID 10376602, 10376603, 10908731, 11029009, 11029403, 11044445 and 13 more].
HSP90AA1 controls production of L-citrulline [PMID 10376602, 10376603, 10908731, 11029009, 11029403, 11044445 and 13 more]; nitric oxide [PMID 7526779, 8782602, 9173876, 10376602, 10376603, 10908731 and 22 more].
NOS2 controls production of L-citrulline [PMID 10376602, 10376603, 10908731, 11029009, 11029403, 11044445 and 13 more]; nitric oxide [PMID 7526779, 7692964, 8782602, 8910438, 8975779, 9173876 and 89 more].
NOS3 controls production of L-citrulline [PMID 7545544, 7558036, 10376602, 10376603, 10908731, 11029009 and 15 more]; nitric oxide [PMID 7515611, 7526779, 7545544, 7558036, 8782602, 9173876 and 42 more].
Each of PLCB1, PLCB2, PLCB3 controls production of 1D-myo-inositol 1,4,5-trisphosphate [PMID 1319997, 1328213, 1708307, 2558572, 3144974, 7683662 and 35 more].
PLCG1 controls production of 1D-myo-inositol 1,4,5-trisphosphate [PMID 1319997, 1708307, 2558572, 3144974, 7486687, 8050374 and 34 more].
PLCG2 controls production of 1D-myo-inositol 1,4,5-trisphosphate [PMID 1319997, 1708307, 2558572, 3144974, 8125934, 8316840 and 28 more].
Each of DNM1, GNA11, GNA14, GNA15, GNAQ, NHERF1, RAC1 controls transport of the chemical thromboxane A2 [PMID 10085139, 12626493, 14976202, 15845539, 16956790].
TBXA2R controls transport of the chemical thromboxane A2 [PMID 1825698, 1851174, 7969066, 8034687, 8245033, 8290554 and 10 more].
Found in complexes with one another: GNA12, GNB1, GNG2, TBXA2R [PMID 7972043, 9238069, 10518015, 15782186, 16099817, 16221676 and 2 more].
Found in complexes with one another: GNA11, GNB5, GNG2, TBXA2R [PMID 25733868].
Found in complexes with one another: GNA13, GNB1, GNG2, TBXA2R.
Found in complexes with one another: GNA14, GNB5, GNG2, TBXA2R.
Found in complexes with one another: GNA15, GNB5, GNG2, TBXA2R.
Found in complexes with one another: GNAI2, GNB1, GNG2, TBXA2R [PMID 16172123].
Found in complexes with one another: GNAQ, GNB5, GNG2, TBXA2R [PMID 14734786].
Found in complexes with one another: ARR3, RAB11A, TBXA2R.
Found in complexes with one another: GNB1, GNG2, TBXA2R, TGM2.
Found in complexes with one another: ARRB2, RAB11A, TBXA2R.
Found in complexes with one another: GNA11, NHERF1.
Found in complexes with one another: GNA14, NHERF1.
Found in complexes with one another: GNA15, NHERF1.
Found in complexes with one another: GNAQ, NHERF1.
Found in complexes with one another: EGF, EGFR.
Found in complexes with one another: PIK3CG, PIK3R6 [PMID 10358071, 14681455, 20379207, 24587488].
Found in complexes with one another: RHOA, ROCK1.